Relations of Homo sapiens PLA2G5 in KEGG, through Pathway Commons
Pathway Commons derived these pairs by rule from the database's reactions. Any PMIDs belong to those reactions, and may not test the pair.

PLA2G5 catalyses a step that follows the step catalysed by ACAA1; ACOT12; ACOT4; AWAT2; CPT1A; CPT1B; CPT1C; CPT2; DLAT; ELOVL6; GCAT; GNPNAT1; LRAT; PIGG; SOAT1.
PLA2G5 catalyses a step that precedes the step catalysed by AACS; AASDHPPT; ACAA1; ACER3; ALDH3A1; ALDH3A2; AWAT2; CPT1A; CPT1B; CPT1C; CPT2; DLAT; ELOVL6; GCAT; LRAT; SOAT1.